SNX complex (SNX1a, SNX2, SNX4, INSR)

Organism: Homo sapiens

Subunits
Insulin receptor (INSR, UniProt P06213), EC 2.7.10.1. This receptor binds insulin and has a tyrosine-protein kinase activity. Isoform Short has a higher affinity for insulin. Mediates the metabolic functions of insulin. Binding to insulin stimulates association of the receptor with downstream mediators including IRS1 and phosphatidylinositol 3'-kinase (PI3K). Can activate PI3K either directly by binding to the p85 regulatory subunit, or indirectly via IRS1. When present in a hybrid receptor with IGF1R, binds IGF1. PubMed:12138094 shows that hybrid receptors composed of IGF1R and INSR isoform Long are activated with a high affinity by IGF1, with low affinity by IGF2 and not significantly activated by insulin, and that hybrid receptors composed of IGF1R and INSR isoform Short are activated by IGF1, IGF2 and insulin. In contrast, PubMed:16831875 shows that hybrid receptors composed of IGF1R and INSR isoform Long and hybrid receptors composed of IGF1R and INSR isoform Short have similar binding characteristics, both bind IGF1 and have a low affinity for insulin
Sorting nexin-1 (SNX1, UniProt Q13596). Involved in several stages of intracellular trafficking. Interacts with membranes containing phosphatidylinositol 3-phosphate (PtdIns(3P)) or phosphatidylinositol 3,5-bisphosphate (PtdIns(3,5)P2) (PubMed:12198132). Acts in part as component of the retromer membrane-deforming SNX-BAR subcomplex. The SNX-BAR retromer mediates retrograde transport of cargo proteins from endosomes to the trans-Golgi network (TGN) and is involved in endosome-to-plasma membrane transport for cargo protein recycling. The SNX-BAR subcomplex functions to deform the donor membrane into a tubular profile called endosome-to-TGN transport carrier (ETC) (Probable). Can sense membrane curvature and has in vitro vesicle-to-membrane remodeling activity (PubMed:19816406, PubMed:23085988). Involved in retrograde endosome-to-TGN transport of lysosomal enzyme receptors (IGF2R, M6PR and SORT1) and Shiginella dysenteria toxin stxB. Plays a role in targeting ligand-activated EGFR to the lysosomes for degradation after endocytosis from the cell surface and release from the Golgi (PubMed:12198132, PubMed:15498486, PubMed:17550970, PubMed:17101778, PubMed:18088323, PubMed:21040701). Involvement in retromer-independent endocytic trafficking of P2RY1 and lysosomal degradation of protease-activated receptor-1/F2R (PubMed:16407403, PubMed:20070609). Promotes KALRN- and RHOG-dependent but retromer-independent membrane remodeling such as lamellipodium formation; the function is dependent on GEF activity of KALRN (PubMed:20604901). Required for endocytosis of DRD5 upon agonist stimulation but not for basal receptor trafficking (PubMed:23152498).
Sorting nexin-2 (SNX2, UniProt O60749). Involved in several stages of intracellular trafficking. Interacts with membranes containing phosphatidylinositol 3-phosphate (PtdIns(3P)) or phosphatidylinositol 3,5-bisphosphate (PtdIns(3,5)P2) (PubMed:16179610). Acts in part as component of the retromer membrane-deforming SNX-BAR subcomplex (PubMed:17101778). The SNX-BAR retromer mediates retrograde transport of cargo proteins from endosomes to the trans-Golgi network (TGN) and is involved in endosome-to-plasma membrane transport for cargo protein recycling. The SNX-BAR subcomplex functions to deform the donor membrane into a tubular profile called endosome-to-TGN transport carrier (ETC) (Probable). Can sense membrane curvature and has in vitro vesicle-to-membrane remodeling activity (PubMed:23085988). Required for retrograde endosome-to-TGN transport of TGN38 (PubMed:20138391). Promotes KALRN- and RHOG-dependent but retromer-independent membrane remodeling such as lamellipodium formation; the function is dependent on GEF activity of KALRN (PubMed:20604901).
Sorting nexin-4 (SNX4, UniProt O95219). May be involved in several stages of intracellular trafficking. Plays a role in recycling endocytosed transferrin receptor and prevent its degradation.